EC 1.17.99.9: heme a synthase

Class: Oxidoreductases (EC 1.-.-.-) > Acting on CH or CH2 groups (EC 1.17.-.-) > With other acceptors (EC 1.17.99.-)
Reaction catalysed:
- Fe(II)-heme o + 2 A + H2O = Fe(II)-heme a + 2 AH2
Rhea reactions: Fe(II)-heme o + 2 A + H2O = Fe(II)-heme a + 2 AH2 (RHEA:63388)
Comments:
- Contains a heme b cofactor.
- The enzyme catalyzes the conversion of heme o to heme a by two successive hydroxylations of the methyl group at C-8, using water as the oxygen source.
- The first hydroxylation forms heme i, the second hydroxylation results in an unstable dihydroxymethyl group, which spontaneously dehydrates, resulting in the formyl group of heme a.
- The electrons produced by the reaction are transferred to a heme b cofactor.
- However, the electron acceptor that is used to restore the heme b cofactor to its oxidized state is still not known (both a thioredoxin-like protein and menaquinol have been proposed).
Cofactors recorded on its proteins: heme b (167), [2Fe-2S] cluster (1)
Pathways recorded on its proteins:
- Porphyrin-containing compound metabolism; heme A biosynthesis; heme A from heme O (167)

Swiss-Prot proteins (167 in 166 organisms):
- Acidiphilium cryptum (strain JF-5): ctaA1 (A5FXV3), ctaA2 (A5FXV4)
- Agrobacterium fabrum (strain C58 / ATCC 33970) (Agrobacterium tumefaciens (strain C58)): ctaA (Q7CZN9)
- Alkalihalophilus pseudofirmus (strain ATCC BAA-2126 / JCM 17055 / OF4) (Bacillus pseudofirmus): ctaA (Q04443)
- Anaplasma marginale (strain Florida): ctaA (B9KHM9)
- Anaplasma marginale (strain St. Maries): ctaA (Q5PBP7)
- Anaplasma phagocytophilum (strain HZ): ctaA (Q2GLK1)
- Arabidopsis thaliana (Mouse-ear cress): COX15 (Q9FKT8)
- Azorhizobium caulinodans (strain ATCC 43989 / DSM 5975 / JCM 20966 / LMG 6465 / NBRC 14845 / NCIMB 13405 / ORS 571): ctaA (A8I7Y5)
- Bacillus anthracis: ctaA (Q81MT7)
- Bacillus anthracis (strain A0248): ctaA (C3P6V3)
- Bacillus anthracis (strain CDC 684 / NRRL 3495): ctaA (C3LI12)
- Bacillus cereus (strain 03BB102): ctaA (C1EPW0)
- Bacillus cereus (strain AH187): ctaA (B7HMD0)
- Bacillus cereus (strain AH820): ctaA (B7JK34)
- Bacillus cereus (strain ATCC 10987 / NRS 248): ctaA (Q732C1)
- Bacillus cereus (strain ATCC 14579 / DSM 31 / CCUG 7414 / JCM 2152 / NBRC 15305 / NCIMB 9373 / NCTC 2599 / NRRL B-3711): ctaA (Q819N0)
- Bacillus cereus (strain B4264): ctaA (B7H6T3)
- Bacillus cereus (strain G9842): ctaA (B7IVI3)
- Bacillus cereus (strain Q1): ctaA (B9IW25)
- Bacillus cereus (strain ZK / E33L): ctaA (Q635Y0)
- Bacillus cytotoxicus (strain DSM 22905 / CIP 110041 / 391-98 / NVH 391-98): ctaA (A7GRX4)
- Bacillus licheniformis (strain ATCC 14580 / DSM 13 / JCM 2505 / CCUG 7422 / NBRC 12200 / NCIMB 9375 / NCTC 10341 / NRRL NRS-1264 / Gibson 46): ctaA (Q65K14)
- Bacillus mycoides (strain KBAB4) (Bacillus weihenstephanensis): ctaA (A9VUA7)
- Bacillus pumilus (strain SAFR-032): ctaA (A8FCU5)
- Bacillus subtilis (strain 168): ctaA (P12946)
- Bacillus thuringiensis (strain Al Hakam): ctaA (A0RHW4)
- Bacillus thuringiensis subsp. konkukian (strain 97-27): ctaA (Q6HEL8)
- Bacillus velezensis (strain DSM 23117 / BGSC 10A6 / LMG 26770 / FZB42) (Bacillus amyloliquefaciens subsp. plantarum): ctaA (A7Z4B0)
- Bartonella bacilliformis (strain ATCC 35685 / KC583 / Herrer 020/F12,63): ctaA (A1USH8)
- Bartonella henselae (strain ATCC 49882 / DSM 28221 / CCUG 30454 / Houston 1) (Rochalimaea henselae): ctaA (Q6G3L5)
- Bartonella quintana (strain Toulouse) (Rochalimaea quintana): ctaA (Q6G011)
- Bartonella tribocorum (strain DSM 28219 / CCUG 45778 / CIP 105476 / IBS 506): ctaA (A9IVC8)
- Beijerinckia indica subsp. indica (strain ATCC 9039 / DSM 1715 / NCIMB 8712): ctaA (B2IH44)
- Bos taurus (Bovine): COX15 (Q08DG6)
- Bradyrhizobium diazoefficiens (strain JCM 10833 / BCRC 13528 / IAM 13628 / NBRC 14792 / USDA 110): ctaA (Q89KD9)
- Bradyrhizobium sp. (strain BTAi1 / ATCC BAA-1182): ctaA (A5EKD5)
- Bradyrhizobium sp. (strain ORS 278): ctaA (A4YVQ0)
- Brucella abortus (strain 2308): ctaA (Q2YNB0)
- Brucella abortus (strain S19): ctaA (B2S532)
- Brucella abortus biovar 1 (strain 9-941): ctaA (Q57DW5)
- Brucella anthropi (strain ATCC 49188 / DSM 6882 / CCUG 24695 / JCM 21032 / LMG 3331 / NBRC 15819 / NCTC 12168 / Alc 37) (Ochrobactrum anthropi): ctaA (A6X1W1)
- Brucella canis (strain ATCC 23365 / NCTC 10854 / RM-666): ctaA (A9MAG4)
- Brucella melitensis biotype 1 (strain ATCC 23456 / CCUG 17765 / NCTC 10094 / 16M): ctaA (Q8YGI7)
- Brucella melitensis biotype 2 (strain ATCC 23457): ctaA (C0RIC2)
- Brucella ovis (strain ATCC 25840 / 63/290 / NCTC 10512): ctaA (A5VPX0)
- Brucella suis (strain ATCC 23445 / NCTC 10510): ctaA (B0CLB4)
- Brucella suis biovar 1 (strain 1330): ctaA (Q8G1D1)
- Caulobacter sp. (strain K31): ctaA (B0T0S6)
- Caulobacter vibrioides (strain ATCC 19089 / CIP 103742 / CB 15) (Caulobacter crescentus): ctaA (Q9A8H9)
- Caulobacter vibrioides (strain NA1000 / CB15N) (Caulobacter crescentus): ctaA (B8H551)
- Cereibacter sphaeroides (strain ATCC 17023 / DSM 158 / JCM 6121 / CCUG 31486 / LMG 2827 / NBRC 12203 / NCIMB 8253 / ATH 2.4.1.) (Rhodobacter sphaeroides): ctaA (Q3IXW9)
- Cereibacter sphaeroides (strain ATCC 17025 / ATH 2.4.3) (Rhodobacter sphaeroides): ctaA (A4WZ55)
- Cereibacter sphaeroides (strain ATCC 17029 / ATH 2.4.9) (Rhodobacter sphaeroides): ctaA (A3PQK0)
- Cereibacter sphaeroides (strain KD131 / KCTC 12085) (Rhodobacter sphaeroides): ctaA (B9KW13)
- Chelativorans sp. (strain BNC1): ctaA (Q11J69)
- Dinoroseobacter shibae (strain DSM 16493 / NCIMB 14021 / DFL 12): ctaA (A8LK55)
- Ehrlichia canis (strain Jake): ctaA (Q3YRB4)
- Ehrlichia chaffeensis (strain ATCC CRL-10679 / Arkansas): ctaA (Q2GHG8)
- Ehrlichia ruminantium (strain Gardel): ctaA (Q5FG54)
- Ehrlichia ruminantium (strain Welgevonden): ctaA (Q5HAH7)
- Ehrlichia sennetsu (strain ATCC VR-367 / Miyayama) (Neorickettsia sennetsu): ctaA (Q2GCS4)
- Erythrobacter litoralis (strain HTCC2594): ctaA (Q2N6M9)
- Exiguobacterium artemiae (strain DSM 17290 / CCUG 55495 / CIP 109462 / JCM 13490 / 255-15) (Exiguobacterium sibiricum): ctaA (B1YIW6)
- Exiguobacterium sp. (strain ATCC BAA-1283 / AT1b): ctaA (C4L5D6)
- Flavobacterium johnsoniae (strain ATCC 17061 / DSM 2064 / JCM 8514 / BCRC 14874 / CCUG 350202 / NBRC 14942 / NCIMB 11054 / UW101) (Cytophaga johnsonae): ctaA (A5FA69)
- Flavobacterium psychrophilum (strain ATCC 49511 / DSM 21280 / CIP 103535 / JIP02/86): ctaA (A6H039)
- Geobacillus kaustophilus (strain HTA426): ctaA (Q5L115)
- Geobacillus thermodenitrificans: ctaA (P94346)
- Geobacillus thermodenitrificans (strain NG80-2): ctaA (A4ILW9)
- Gillisella ampelina (strain ATCC BAA-846 / DSM 112012 / S4) (Agrobacterium vitis): ctaA (B9JVB6)
- Gluconacetobacter diazotrophicus (strain ATCC 49037 / DSM 5601 / CCUG 37298 / CIP 103539 / LMG 7603 / PAl5): ctaA (A9HEV3)
- Granulibacter bethesdensis (strain ATCC BAA-1260 / CGDNIH1): ctaA (Q0BQ20)
- Halalkalibacterium halodurans (strain ATCC BAA-125 / DSM 18197 / FERM 7344 / JCM 9153 / C-125) (Bacillus halodurans): ctaA (Q9K9M8)
- Homo sapiens (Human): COX15 (Q7KZN9)
- Hyphomonas neptunium (strain ATCC 15444): ctaA (Q0BZT0)
- Jannaschia sp. (strain CCS1): ctaA (Q28PL3)
- Listeria innocua serovar 6a (strain ATCC BAA-680 / CLIP 11262): ctaA (Q929V9)
- Listeria monocytogenes serotype 4a (strain HCC23): ctaA (B8DH71)
- Listeria monocytogenes serotype 4b (strain CLIP80459): ctaA (C1KX11)
- Listeria monocytogenes serotype 4b (strain F2365): ctaA (Q71XV6)
- Listeria monocytogenes serovar 1/2a (strain ATCC BAA-679 / EGD-e): ctaA (Q8Y5K2)
- Listeria welshimeri serovar 6b (strain ATCC 35897 / DSM 20650 / CCUG 15529 / CIP 8149 / NCTC 11857 / SLCC 5334 / V8): ctaA (A0AKG4)
- Lysinibacillus sphaericus (strain C3-41): ctaA (B1HPV0)
- Macrococcoides caseolyticum (strain JCSC5402) (Macrococcus caseolyticus): ctaA (B9EB26)
- Maricaulis maris (strain MCS10) (Caulobacter maris): ctaA (Q0APH6)
- Mesorhizobium japonicum (strain LMG 29417 / CECT 9101 / MAFF 303099) (Mesorhizobium loti (strain MAFF 303099)): ctaA (Q982X5)
- Methylobacterium nodulans (strain LMG 21967 / CNCM I-2342 / ORS 2060): ctaA (B8ISP2)
- Methylobacterium radiotolerans (strain ATCC 27329 / DSM 1819 / JCM 2831 / NBRC 15690 / NCIMB 10815 / 0-1): ctaA (B1M282)
- Methylobacterium sp. (strain 4-46): ctaA (B0UR12)
- Methylorubrum extorquens (strain CM4 / NCIMB 13688) (Methylobacterium extorquens): ctaA (B7KV80)
- Methylorubrum extorquens (strain PA1) (Methylobacterium extorquens): ctaA (A9W350)
- Methylorubrum populi (strain ATCC BAA-705 / NCIMB 13946 / BJ001) (Methylobacterium populi): ctaA (B1ZGD8)
- Mus musculus (Mouse): Cox15 (Q8BJ03)
- Nitrobacter hamburgensis (strain DSM 10229 / NCIMB 13809 / X14): ctaA (Q1QKJ7)
- Nitrobacter winogradskyi (strain ATCC 25391 / DSM 10237 / CIP 104748 / NCIMB 11846 / Nb-255): ctaA (Q3SSR2)
- Nitrosomonas europaea (strain ATCC 19718 / CIP 103999 / KCTC 2705 / NBRC 14298): ctaA (Q82X64)
- Nitrosomonas eutropha (strain DSM 101675 / C91 / Nm57): ctaA (Q0AIG6)
- Nitrosospira multiformis (strain ATCC 25196 / NCIMB 11849 / C 71): ctaA (Q2Y9R4)
- Novosphingobium aromaticivorans (strain ATCC 700278 / DSM 12444 / CCUG 56034 / CIP 105152 / NBRC 16084 / F199): ctaA (Q2G350)
- Oceanobacillus iheyensis (strain DSM 14371 / CIP 107618 / JCM 11309 / KCTC 3954 / HTE831): ctaA (Q8ER78)
- Orientia tsutsugamushi (strain Boryong) (Rickettsia tsutsugamushi): ctaA (A5CF77)
- Orientia tsutsugamushi (strain Ikeda) (Rickettsia tsutsugamushi): ctaA (B3CRU7)
- Paracoccus denitrificans (strain Pd 1222): ctaA (A1B8C2)
- Paramagnetospirillum magneticum (strain ATCC 700264 / AMB-1) (Magnetospirillum magneticum): ctaA (Q2W552)
- Parvibaculum lavamentivorans (strain DS-1 / DSM 13023 / NCIMB 13966): ctaA (A7HXA1)
- Pelagibacter ubique (strain HTCC1062): ctaA (Q4FLV1)
- Rhizobium etli (strain ATCC 51251 / DSM 11541 / JCM 21823 / NBRC 15573 / CFN 42): ctaA (Q2K9W9)
- Rhizobium etli (strain CIAT 652): ctaA (B3PVH0)
- Rhizobium johnstonii (strain DSM 114642 / LMG 32736 / 3841) (Rhizobium leguminosarum bv. viciae): ctaA (Q1MIP9)
- Rhizobium leguminosarum bv. trifolii (strain WSM2304): ctaA (B5ZXY9)
- Rhizobium meliloti (strain 1021) (Ensifer meliloti) (Sinorhizobium meliloti): ctaA (Q92QR8)
- Rhizobium rhizogenes (strain K84 / ATCC BAA-868) (Agrobacterium radiobacter): ctaA (B9JD11)
- Rhizorhabdus wittichii (strain DSM 6014 / CCUG 31198 / JCM 15750 / NBRC 105917 / EY 4224 / RW1) (Sphingomonas wittichii): ctaA (A5VF68)
- Rhodopseudomonas palustris (strain ATCC BAA-98 / CGA009): ctaA (Q6N660)
- Rhodopseudomonas palustris (strain BisA53): ctaA (Q07MP8)
- Rhodopseudomonas palustris (strain BisB18): ctaA (Q214F0)
- Rhodopseudomonas palustris (strain BisB5): ctaA (Q136Q9)
- Rhodopseudomonas palustris (strain HaA2): ctaA (Q2IWP3)
- Rhodopseudomonas palustris (strain TIE-1): ctaA (B3QKF4)
- Rhodospirillum centenum (strain ATCC 51521 / SW): ctaA (B6IUZ7)
- Rickettsia africae (strain ESF-5): ctaA (C3PMV5)
- Rickettsia akari (strain Hartford): ctaA (A8GMQ9)
- Rickettsia bellii (strain OSU 85-389): ctaA (A8GXM1)
- Rickettsia bellii (strain RML369-C): ctaA (Q1RJX8)
- Rickettsia canadensis (strain McKiel): ctaA (A8EY08)
- Rickettsia conorii (strain ATCC VR-613 / Malish 7): ctaA (Q92IS7)
- Rickettsia felis (strain ATCC VR-1525 / URRWXCal2) (Rickettsia azadi): ctaA (Q4UKQ2)
- Rickettsia massiliae (strain Mtu5): ctaA (A8F119)
- Rickettsia prowazekii (strain Madrid E): ctaA (Q9ZDR8)
- Rickettsia rickettsii (strain Iowa): ctaA (B0BWT1)
- Rickettsia rickettsii (strain Sheila Smith): ctaA (A8GRD0)
- Roseobacter denitrificans (strain ATCC 33942 / OCh 114) (Erythrobacter sp. (strain OCh 114)) (Roseobacter denitrificans): ctaA (Q165T0)
- Ruegeria pomeroyi (strain ATCC 700808 / DSM 15171 / DSS-3) (Silicibacter pomeroyi): ctaA (Q5LRS1)
- Ruegeria sp. (strain TM1040) (Silicibacter sp.): ctaA (Q1GGZ8)
- Saccharomyces cerevisiae (strain ATCC 204508 / S288c) (Baker's yeast): COX15 (P40086)
- Schizosaccharomyces pombe (strain 972 / ATCC 24843) (Fission yeast): etp1 (Q10361)
- Shewanella oneidensis (strain ATCC 700550 / JCM 31522 / CIP 106686 / LMG 19005 / NCIMB 14063 / MR-1): ctaA (Q8E8P8)
- Shouchella clausii (strain KSM-K16) (Alkalihalobacillus clausii): ctaA (Q5WFD1)
- Sinorhizobium fredii (strain NBRC 101917 / NGR234): ctaA (C3MA28)
- Sinorhizobium medicae (strain WSM419) (Ensifer medicae): ctaA (A6U7T3)
- Sphingopyxis alaskensis (strain DSM 13593 / LMG 18877 / RB2256) (Sphingomonas alaskensis): ctaA (Q1GWK6)
- Staphylococcus aureus (strain COL): ctaA (Q5HGW9)
- Staphylococcus aureus (strain JH1): ctaA (A6U0T3)
- Staphylococcus aureus (strain JH9): ctaA (A5IS02)
- Staphylococcus aureus (strain MRSA252): ctaA (Q6GHX0)
- Staphylococcus aureus (strain MSSA476): ctaA (Q6GA99)
- Staphylococcus aureus (strain MW2): ctaA (Q7A160)
- Staphylococcus aureus (strain Mu3 / ATCC 700698): ctaA (A7X127)
- Staphylococcus aureus (strain Mu50 / ATCC 700699): ctaA (Q7A2S8)
- Staphylococcus aureus (strain N315): ctaA (Q7A665)
- Staphylococcus aureus (strain NCTC 8325 / PS 47): ctaA (Q2G2C0)
- Staphylococcus aureus (strain Newman): ctaA (A6QFX0)
- Staphylococcus aureus (strain USA300 / TCH1516): ctaA (A8Z1Q0)
- Staphylococcus aureus (strain USA300): ctaA (Q2FHW5)
- Staphylococcus aureus (strain bovine RF122 / ET3-1): ctaA (Q2YX60)
- Staphylococcus carnosus (strain TM300): ctaA (B9DPV8)
- Staphylococcus epidermidis (strain ATCC 12228 / FDA PCI 1200): ctaA (Q8CPM2)
- Staphylococcus epidermidis (strain ATCC 35984 / DSM 28319 / BCRC 17069 / CCUG 31568 / BM 3577 / RP62A): ctaA (Q5HQ52)
- Staphylococcus haemolyticus (strain JCSC1435): ctaA (Q4L5C9)
- Staphylococcus saprophyticus subsp. saprophyticus (strain ATCC 15305 / DSM 20229 / NCIMB 8711 / NCTC 7292 / S-41): ctaA (Q49WP0)
- Symbiobacterium thermophilum (strain DSM 24528 / JCM 14929 / IAM 14863 / T): ctaA (Q67L43)
- Wolbachia pipientis subsp. Culex pipiens (strain wPip): ctaA (B3CLF8)
- Wolbachia pipientis wMel: ctaA (Q73HV8)
- Wolbachia sp. subsp. Brugia malayi (strain TRS): ctaA (Q5GSI0)
- Wolbachia sp. subsp. Drosophila simulans (strain wRi): ctaA (C0R5T8)
- Xanthobacter versatilis: ctaA (A7ING5)
